Association of rs1801157 single nucleotide polymorphism of CXCL12 gene in breast cancer in Pakistan and in-silico expression analysis of CXCL12–CXCR4 associated biological regulatory network
Association of rs1801157 single nucleotide polymorphism of CXCL12 gene in breast cancer in Pakistan and in-silico expression analysis of CXCL12–CXCR4 associated biological regulatory network. Samra Khalid, et al. PeerJ. 2017;5:e3822. PMC5602684, Figure 1

The binding of ligand CXCL12 with CXCR4, a G-protein coupled recepetor, is involved in the activation of signaling protein PDZ domain containing 1 (PDZK1). PDZK1 activates diacylglycerol (DAG) through hydrolyzes of phosphatidylinositol diphosphate (PIP2) to phosphatidylinositol triphosphate (IP3). DAG further induces activation of another mitogenic signaling pathway of extracellular signal regulated kinase1/2 (ERK1/2) through phospholipid dependent protein kinase C (PKC) that promotes cell proliferation. The direct interaction of PDZK1 with phospholipase C-β (PLC-β) promotes the calcium ions (Ca2+) signaling to activates proto-oncogenes src-Ras-Raf-mitogen activated protein (MAPK) kinases. It further enhances the signaling of growth promoting factors including estrogen growth factor EGF and insulin growth factor IGF that phosphorylate downstream mediator proteins including insulin receptor substrate-1 (IRS-1), phosphoinositide 3 kinase-serine/threonine protein kinases (PI3k-Akt) and MAPK-ERK1/2 kinases after binding with receptors EGFR and IGFR. CXCL12/CXCR4, EGF/EGFR and IGF/IGFR signaling can lead to increased expressions of estrogen and progesterone receptor (ER and PR) that lead the system towards proliferation, migration, invasion and metastasis. Furthermore, the cancer can metastasized to lungs, liver, bones and brain resulting from loss of function mutations of various tumor suppressor genes including phosphatase and tensin homolog (PTEN), BC susceptibility genes 1 (BRCA1), p53 and mouse double minute 2 homolog (Mdm2).

Possible Homo sapiens genes, matched automatically to the figure's text: EGF, CXCL12, EGFR, CXCR4, PDZK1, SRC, PTEN, MDM2, BRCA1
